HOMER3 (homer homolog 3 (Drosophila))
Signalling relations curated in SPIKE. Organism: Homo sapiens.

Interacts with: FAT1 [PMID 16979624]; CEBPB [PMID 14645007]; PAX6 (Y2H) [PMID 17145710]; HOMER1 (IP) [PMID 16189514]; DYNLL2 (IP) [PMID 16189514]; PPP1R3B (Y2H) [PMID 17446270]